Organism: Escherichia coli K-12 MG1655
General function: plasma membrane

## Gene Ontology
Function: integral component of membrane; plasma membrane

Protein: Inner membrane protein CbrB (cbrB, b3716, UniProt P31468)